A mathematical model

Compartments: EC; Cyt; Nuc; NM; PM

Species
- Inositol-1,4,5-trisphosphate [Cyt]: symbol IP3_Cyt; initial 0.1
- PIP2_PHGFP [PM]: symbol PIP2_PHGFP_PM; initial 0
- Phosphatidylinositolbisphosphate [PM]: symbol PIP2_PM; initial 120000
- Stim [Cyt]: initial 0
- Pleckstrin homology domain_GFP [Cyt]: symbol PH_GFP_Cyt; initial 1
- IP3_PHGFP [Cyt]: symbol IP3_PHGFP_Cyt; initial 0

Reactions
1. PIP2_PH: Pleckstrin homology domain_GFP [Cyt] + Phosphatidylinositolbisphosphate [PM] <=> PIP2_PHGFP [PM]
   rate = (((Kf * PH_GFP_Cyt) * PIP2_PM) - (Kr * PIP2_PHGFP_PM))
   with Kf = 0.12 s-1.uM-1, Kr = (kf_PIP2PH * KdPIP2PH) s-1, kf_PIP2PH = 0.12 s-1.uM-1, KdPIP2PH = 2 uM
   in PM
2. IP3-PHGFP: Pleckstrin homology domain_GFP [Cyt] + Inositol-1,4,5-trisphosphate [Cyt] <=> IP3_PHGFP [Cyt]
   rate = (((Kf * PH_GFP_Cyt) * IP3_Cyt) - (Kr * IP3_PHGFP_Cyt))
   with Kf = 10 s-1.uM-1, Kr = (Kf * KdIP3PH) s-1
   in Cyt
3. r2: (nothing) => Inositol-1,4,5-trisphosphate [Cyt]
   modifier: Stim [Cyt] (raises the rate)
   rate = (Ksynth * Stim)
   with Ksynth = 1 s-1
   in Cyt

Parameters
KdIP3PH = 0.1 uM; BLrate = 35 uM-1.s-1

This is Tutorial_PH-GFP (Virtual Cell model, repository virtualcell/vcdb).



cloned from 'Tutorial_PH-GFP' owned by user ACowan
cloned from 'PIP2_neuroblastoma' owned by user les
This model is intended for anlaysis of PH-GFP experiments and includes binding of the probe to both PIP2 on the plasma membrane and IP3 in the cytosol. The system is based on bradykinin induced calcium release mediated by IP3 in N1E-115 neuroblastoma cells.